Torres2019 - Contextualized P. pastoris GSMM under glucose growth and various oxygenation levels (BioModels MODEL1910040001): Glycosylphosphatidylinositol(GPI)-anchor biosynthesis
Organism: Komagataella pastoris
11 reactions and 22 genes.

reaction | equation | compartment | EC | gene rule | PMID
N-acetylglucosaminylphosphatidylinositol deacetylase | H2O + N-Acetyl-D-glucosaminylphosphatidylinositol → Acetate + D-glucosaminylphosphatidylinositol | cytosol | 3.5.1.89 | COBRAProtein336 [PAS_chr1-1_0044] | -
Phosphatidylinositol glycan | Dolichyl phosphate D-mannose + G00149 ⇌ H+ + Dolichyl phosphate + G00140 | Golgi Apparatus | 2.4.1.- | COBRAProtein362 [PAS_chr2-2_0125] | -
glucosaminylphosphatidyl inositol acetyltransferase | D-glucosaminylphosphatidylinositol + Palmitoyl-CoA ⇌ G00145 + CoA | endoplasmic Reticulum | 2.3.-.- | COBRAProtein545 [PAS_chr3_0369] or COBRAProtein546 [PAS_chr3_0454] | -
Phosphatidylinositol glycan | Dolichyl phosphate D-mannose + G00145 → Dolichyl phosphate + H+ + G00146 | endoplasmic Reticulum | 2.4.1.- | COBRAProtein286 [PAS_chr3_0929] or COBRAProtein365 [PAS_chr3_0882] or COBRAProtein364 [PAS_chr3_0620] or COBRAProtein366 [PAS_chr3_0999] or COBRAProtein363 [PAS_chr3_0386] or COBRAProtein360 [PAS_chr2-2_0036] or COBRAProtein361 [PAS_chr2-2_0039] or COBRAProtein369 [PAS_chr4_0471] or COBRAProtein368 [PAS_chr4_0451] or COBRAProtein359 [PAS_chr2-1_0549] or COBRAProtein367 [PAS_chr4_0450] or COBRAProtein358 [PAS_chr1-4_0696] or COBRAProtein357 [PAS_chr1-4_0475] or COBRAProtein404 [PAS_c034_0037] | -
Phosphatidylinositol glycan | Dolichyl phosphate D-mannose + G00149 ⇌ Dolichyl phosphate + H+ + G00140 | endoplasmic Reticulum | 2.4.1.- | COBRAProtein286 [PAS_chr3_0929] or COBRAProtein365 [PAS_chr3_0882] or COBRAProtein364 [PAS_chr3_0620] or COBRAProtein366 [PAS_chr3_0999] or COBRAProtein363 [PAS_chr3_0386] or COBRAProtein360 [PAS_chr2-2_0036] or COBRAProtein362 [PAS_chr2-2_0125] or COBRAProtein361 [PAS_chr2-2_0039] or COBRAProtein369 [PAS_chr4_0471] or COBRAProtein368 [PAS_chr4_0451] or COBRAProtein359 [PAS_chr2-1_0549] or COBRAProtein367 [PAS_chr4_0450] or COBRAProtein358 [PAS_chr1-4_0696] or COBRAProtein357 [PAS_chr1-4_0475] or COBRAProtein356 [PAS_chr1-4_0417] | -
M4C phosphoethanolaminyl transferase, endoplasmic reticulum | phosphatidylethanolamine, yeast-specific + G00140 ⇌ 1,2-Diacylglycerol, yeast-specific + (GlcN)1 (Ino(acyl)-P)1 (Man)4 (EtN)2 (P)2 | endoplasmic Reticulum | 2.7.-.- | COBRAProtein406 [PAS_chr1-4_0381] | -
M4B phosphoethanolaminyl transferase, endoplasmic reticulum | phosphatidylethanolamine, yeast-specific + (GlcN)1 (Ino(acyl)-P)1 (Man)4 (EtN)2 (P)2 ⇌ 1,2-Diacylglycerol, yeast-specific + (GlcN)1 (Ino(acyl)-P)1 (Man)4 (EtN)3 (P)3 | endoplasmic Reticulum | 2.7.-.- | COBRAProtein418 [PAS_chr2-2_0076] | -
H2 phosphoethanolaminyl transferase, endoplasmic reticulum | G00146 + phosphatidylethanolamine, yeast-specific → 1,2-Diacylglycerol, yeast-specific + G00147 | endoplasmic Reticulum | 2.7.-.- | - | -
Phosphatidylinositol glycan | Dolichyl phosphate D-mannose + G00147 → Dolichyl phosphate + H+ + G00148 | endoplasmic Reticulum | 2.4.1.- | COBRAProtein286 [PAS_chr3_0929] or COBRAProtein365 [PAS_chr3_0882] or COBRAProtein364 [PAS_chr3_0620] or COBRAProtein366 [PAS_chr3_0999] or COBRAProtein363 [PAS_chr3_0386] or COBRAProtein360 [PAS_chr2-2_0036] or COBRAProtein361 [PAS_chr2-2_0039] or COBRAProtein369 [PAS_chr4_0471] or COBRAProtein368 [PAS_chr4_0451] or COBRAProtein359 [PAS_chr2-1_0549] or COBRAProtein367 [PAS_chr4_0450] or COBRAProtein358 [PAS_chr1-4_0696] or COBRAProtein357 [PAS_chr1-4_0475] or COBRAProtein356 [PAS_chr1-4_0417] or COBRAProtein404 [PAS_c034_0037] | -
Phosphatidylinositol glycan | Dolichyl phosphate D-mannose + G00148 → Dolichyl phosphate + G00149 | endoplasmic Reticulum | 2.4.1.- | COBRAProtein286 [PAS_chr3_0929] or COBRAProtein365 [PAS_chr3_0882] or COBRAProtein364 [PAS_chr3_0620] or COBRAProtein366 [PAS_chr3_0999] or COBRAProtein363 [PAS_chr3_0386] or COBRAProtein360 [PAS_chr2-2_0036] or COBRAProtein362 [PAS_chr2-2_0125] or COBRAProtein361 [PAS_chr2-2_0039] or COBRAProtein369 [PAS_chr4_0471] or COBRAProtein368 [PAS_chr4_0451] or COBRAProtein359 [PAS_chr2-1_0549] or COBRAProtein367 [PAS_chr4_0450] or COBRAProtein358 [PAS_chr1-4_0696] or COBRAProtein357 [PAS_chr1-4_0475] or COBRAProtein356 [PAS_chr1-4_0417] | -
H6 phosphoethanolaminyl transferase, endoplasmic reticulum | phosphatidylethanolamine, yeast-specific + G00149 → 1,2-Diacylglycerol, yeast-specific + G13044 | endoplasmic Reticulum | 2.7.-.- | COBRAProtein406 [PAS_chr1-4_0381] or COBRAProtein407 [PAS_chr4_0652] | -

Genes: COBRAProtein336, COBRAProtein286, COBRAProtein365, COBRAProtein364, COBRAProtein366, COBRAProtein363, COBRAProtein360, COBRAProtein362, COBRAProtein361, COBRAProtein369, COBRAProtein368, COBRAProtein359, COBRAProtein367, COBRAProtein358, COBRAProtein357, COBRAProtein356, COBRAProtein404, COBRAProtein406, COBRAProtein407, COBRAProtein418, COBRAProtein545, COBRAProtein546